# ectoine hydrolase
KEGG ortholog K15783
Symbol: doeA
EC: 3.5.4.44

[Reactions catalysed]
- Ectoine + H2O <=> N(alpha)-Acetyl-L-2,4-diaminobutyrate (R09800)
- 5-Hydroxyectoine + H2O <=> (2S,3S)-2-Acetamido-3-hydroxy-4-aminobutyrate (R13638)

[Pathways]
- Glycine, serine and threonine metabolism (map00260)
- Metabolic pathways (map01100)
- Microbial metabolism in diverse environments (map01120)

[Modules]
- Ectoine degradation, ectoine => aspartate (M00919)

[Functional classification]
- Enzymes > 3. Hydrolases > 3.5  Acting on carbon-nitrogen bonds, other than peptide bonds > 3.5.4  In cyclic amidines > 3.5.4.44  ectoine hydrolase

[Cross-references]
- COG: COG0006

[References]
- Schwibbert K et al. A blueprint of ectoine metabolism from the genome of the industrial producer Halomonas elongata DSM 2581 T. Environ Microbiol 13:1973-94 (2011) PMID:20849449
